benzylphosphonic acid
organism not stated, Comparative Toxicogenomics Database, MeSH C475503

Benzylphosphonic acid analog results in decreased activity of protein:
- ENPP2 (PMID 21465666)

Interactions in context:
- [benzylphosphonic acid analog results in decreased activity of ENPP2 protein] which results in decreased abundance of lysophosphatidic acid (PMID 21465666)
